MNXR155502: Diacylglycerol acylhydrolase (16:1(9Z)/20:5(5Z,8Z,11Z,14Z,17Z))

Reaction: 1,2-Diacyl-sn-glycerol(16:1(9Z)/20:5(5Z,8Z,11Z,14Z,17Z)) + H2O = 1-acylglycerol (16:1(9Z)) + (5Z,8Z,11Z,14Z,17Z)-eicosapentaenoate
Not balanced or not checked.

The same reaction in each source database:
- BiGG DAGAH_HDE_EPA_c (Diacylglycerol acylhydrolase (16:1(9Z)/20:5(5Z,8Z,11Z,14Z,17Z))): H+ + Timnodonic acid C20:5, n-3 + 1-acylglycerol (16:1(9Z)) = H2O H2O + 1,2-Diacyl-sn-glycerol(16:1(9Z)/20:5(5Z,8Z,11Z,14Z,17Z))
